Reaction: aerobactin [side 1] = aerobactin [side 2]
Mass and charge balanced. Transport between compartments.
Compounds:
- aerobactin (MNXM1101938; chebi:58396), C22H33N4O13, charge -3, SMILES CC(=O)N(O)CCCC[C@H](NC(=O)CC(O)(CC(=O)N[C@@H](CCCCN(O)C(C)=O)C(=O)[O-])C(=O)[O-])C(=O)[O-]

The same reaction in each source database:
- BiGG: Aerobactin minus Fe3 [model boundary] = Aerobactin minus Fe3 [extracellular]
- MetaCyc: aerobactin [outside] => aerobactin [inside]

Names: Aerobactin minus Fe3 exchange

Source identifiers: BiGG EX_arbtn_e, MetaCyc TRANS-RXN-392
MetaNetX MNXR189576
